Pathway figure: Mechanism and dysfunction of MSC senescence in MDS
Paper: Senescent Mesenchymal Stem Cells in Myelodysplastic Syndrome: Functional Alterations, Molecular Mechanisms, and Therapeutic Strategies. Xiaofang Chen, et al. Front Cell Dev Biol. 2020;8:617466. PMC7905046, F2
Candidate Homo sapiens genes, from OCR of the figure and alias matching: MSC, FUT1, S100A9

Caption: The mechanism and dysfunction of MSC senescence in MDS. (1) Cells that contributed to MSCs, such as SSCs, neural crest-derived cells, and nes-CreER+ stromal cells, were reduced or depleted in MDS. In contrast, leptin receptors, which are detrimental to the function of MSCs, increased over time. (2) The senescence of MDS-MSCs may be related to increases in cell telomerase length, chromosome methylation status, abnormal proliferation regulation signal pathway, cell cycle arrest, and other factors. (3) The senescent MDS-MSCs exhibited reduced differentiation potential and stem cell support capacity.
